methacrylaldehyde (part 25 of 27)
Homo sapiens, Comparative Toxicogenomics Database, MeSH C039175

- [Air Pollutants results in increased abundance of [Acrolein co-treated with methacrylaldehyde co-treated with alpha-pinene co-treated with Ozone]] which results in increased oxidation of TSC1 mRNA (PMID 32699268)
- [Acrolein co-treated with methacrylaldehyde co-treated with alpha-pinene co-treated with Ozone] results in increased expression of and results in increased oxidation of TSC2 mRNA (PMID 32699268)
- [Air Pollutants results in increased abundance of [Acrolein co-treated with methacrylaldehyde co-treated with alpha-pinene co-treated with Ozone]] which results in increased expression of and results in increased oxidation of TSC2 mRNA (PMID 32699268)
- [Acrolein co-treated with methacrylaldehyde co-treated with alpha-pinene co-treated with Ozone] results in increased expression of TSC22D1 mRNA (PMID 32699268)
- [Air Pollutants results in increased abundance of [Acrolein co-treated with methacrylaldehyde co-treated with alpha-pinene co-treated with Ozone]] which results in increased expression of TSC22D1 mRNA (PMID 32699268)
- [Acrolein co-treated with methacrylaldehyde co-treated with alpha-pinene co-treated with Ozone] results in increased oxidation of TSC22D4 mRNA (PMID 32699268)
- [Air Pollutants results in increased abundance of [Acrolein co-treated with methacrylaldehyde co-treated with alpha-pinene co-treated with Ozone]] which results in increased oxidation of TSC22D4 mRNA (PMID 32699268)
- [Acrolein co-treated with methacrylaldehyde co-treated with alpha-pinene co-treated with Ozone] results in increased oxidation of TSEN15 mRNA (PMID 32699268)
- [Air Pollutants results in increased abundance of [Acrolein co-treated with methacrylaldehyde co-treated with alpha-pinene co-treated with Ozone]] which results in increased oxidation of TSEN15 mRNA (PMID 32699268)
- [Acrolein co-treated with methacrylaldehyde co-treated with alpha-pinene co-treated with Ozone] results in decreased expression of TSNARE1 mRNA (PMID 32699268)
- [Air Pollutants results in increased abundance of [Acrolein co-treated with methacrylaldehyde co-treated with alpha-pinene co-treated with Ozone]] which results in decreased expression of TSNARE1 mRNA (PMID 32699268)
- [Acrolein co-treated with methacrylaldehyde co-treated with alpha-pinene co-treated with Ozone] results in increased oxidation of TSPAN4 mRNA (PMID 32699268)
- [Air Pollutants results in increased abundance of [Acrolein co-treated with methacrylaldehyde co-treated with alpha-pinene co-treated with Ozone]] which results in increased oxidation of TSPAN4 mRNA (PMID 32699268)
- [Acrolein co-treated with methacrylaldehyde co-treated with alpha-pinene co-treated with Ozone] results in increased oxidation of TSPAN5 mRNA (PMID 32699268)
- [Air Pollutants results in increased abundance of [Acrolein co-treated with methacrylaldehyde co-treated with alpha-pinene co-treated with Ozone]] which results in increased oxidation of TSPAN5 mRNA (PMID 32699268)
- [Acrolein co-treated with methacrylaldehyde co-treated with alpha-pinene co-treated with Ozone] results in increased oxidation of TST mRNA (PMID 32699268)
- [Air Pollutants results in increased abundance of [Acrolein co-treated with methacrylaldehyde co-treated with alpha-pinene co-treated with Ozone]] which results in increased oxidation of TST mRNA (PMID 32699268)
- [Acrolein co-treated with methacrylaldehyde co-treated with alpha-pinene co-treated with Ozone] results in increased oxidation of TSTD2 mRNA (PMID 32699268)
- [Air Pollutants results in increased abundance of [Acrolein co-treated with methacrylaldehyde co-treated with alpha-pinene co-treated with Ozone]] which results in increased oxidation of TSTD2 mRNA (PMID 32699268)
- [Acrolein co-treated with methacrylaldehyde co-treated with alpha-pinene co-treated with Ozone] results in increased oxidation of TTBK2 mRNA (PMID 32699268)
- [Air Pollutants results in increased abundance of [Acrolein co-treated with methacrylaldehyde co-treated with alpha-pinene co-treated with Ozone]] which results in increased oxidation of TTBK2 mRNA (PMID 32699268)
- [Acrolein co-treated with methacrylaldehyde co-treated with alpha-pinene co-treated with Ozone] results in increased oxidation of TTC31 mRNA (PMID 32699268)
- [Air Pollutants results in increased abundance of [Acrolein co-treated with methacrylaldehyde co-treated with alpha-pinene co-treated with Ozone]] which results in increased oxidation of TTC31 mRNA (PMID 32699268)
- [Acrolein co-treated with methacrylaldehyde co-treated with alpha-pinene co-treated with Ozone] results in decreased expression of TTLL5 mRNA (PMID 32699268)
- [Air Pollutants results in increased abundance of [Acrolein co-treated with methacrylaldehyde co-treated with alpha-pinene co-treated with Ozone]] which results in decreased expression of TTLL5 mRNA (PMID 32699268)
- [Acrolein co-treated with methacrylaldehyde co-treated with alpha-pinene co-treated with Ozone] results in decreased expression of TUBA1B mRNA (PMID 32699268)
- [Air Pollutants results in increased abundance of [Acrolein co-treated with methacrylaldehyde co-treated with alpha-pinene co-treated with Ozone]] which results in decreased expression of TUBA1B mRNA (PMID 32699268)
- [Acrolein co-treated with methacrylaldehyde co-treated with Ozone] results in decreased expression of TUBB2B mRNA (PMID 32845096)
- [Acrolein co-treated with methacrylaldehyde co-treated with alpha-pinene co-treated with Ozone] results in decreased expression of TUBGCP2 mRNA (PMID 32699268)
- [Air Pollutants results in increased abundance of [Acrolein co-treated with methacrylaldehyde co-treated with alpha-pinene co-treated with Ozone]] which results in decreased expression of TUBGCP2 mRNA (PMID 32699268)
- [Acrolein co-treated with methacrylaldehyde co-treated with alpha-pinene co-treated with Ozone] results in decreased expression of TUFT1 mRNA (PMID 32699268)
- [Air Pollutants results in increased abundance of [Acrolein co-treated with methacrylaldehyde co-treated with alpha-pinene co-treated with Ozone]] which results in decreased expression of TUFT1 mRNA (PMID 32699268)
- [Acrolein co-treated with methacrylaldehyde co-treated with alpha-pinene co-treated with Ozone] results in decreased expression of and results in increased oxidation of TUG1 mRNA (PMID 32699268)
- [Air Pollutants results in increased abundance of [Acrolein co-treated with methacrylaldehyde co-treated with alpha-pinene co-treated with Ozone]] which results in decreased expression of and results in increased oxidation of TUG1 mRNA (PMID 32699268)
- [Acrolein co-treated with methacrylaldehyde co-treated with alpha-pinene co-treated with Ozone] results in increased oxidation of TVP23B mRNA (PMID 32699268)
- [Air Pollutants results in increased abundance of [Acrolein co-treated with methacrylaldehyde co-treated with alpha-pinene co-treated with Ozone]] which results in increased oxidation of TVP23B mRNA (PMID 32699268)
- [Acrolein co-treated with methacrylaldehyde co-treated with alpha-pinene co-treated with Ozone] results in decreased expression of and results in increased oxidation of TWNK mRNA (PMID 32699268)
- [Air Pollutants results in increased abundance of [Acrolein co-treated with methacrylaldehyde co-treated with alpha-pinene co-treated with Ozone]] which results in decreased expression of and results in increased oxidation of TWNK mRNA (PMID 32699268)
- [Acrolein co-treated with methacrylaldehyde co-treated with alpha-pinene co-treated with Ozone] results in increased oxidation of TXNL4B mRNA (PMID 32699268)
- [Air Pollutants results in increased abundance of [Acrolein co-treated with methacrylaldehyde co-treated with alpha-pinene co-treated with Ozone]] which results in increased oxidation of TXNL4B mRNA (PMID 32699268)
- [Acrolein co-treated with methacrylaldehyde co-treated with alpha-pinene co-treated with Ozone] results in increased oxidation of TXNRD1 mRNA (PMID 32699268)
- [Air Pollutants results in increased abundance of [Acrolein co-treated with methacrylaldehyde co-treated with alpha-pinene co-treated with Ozone]] which results in increased oxidation of TXNRD1 mRNA (PMID 32699268)
- [Acrolein co-treated with methacrylaldehyde co-treated with alpha-pinene co-treated with Ozone] results in increased oxidation of TXNRD3 mRNA (PMID 32699268)
- [Air Pollutants results in increased abundance of [Acrolein co-treated with methacrylaldehyde co-treated with alpha-pinene co-treated with Ozone]] which results in increased oxidation of TXNRD3 mRNA (PMID 32699268)
- [Acrolein co-treated with methacrylaldehyde co-treated with alpha-pinene co-treated with Ozone] results in increased expression of TYW1 mRNA (PMID 32699268)
- [Air Pollutants results in increased abundance of [Acrolein co-treated with methacrylaldehyde co-treated with alpha-pinene co-treated with Ozone]] which results in increased expression of TYW1 mRNA (PMID 32699268)
- [Acrolein co-treated with methacrylaldehyde co-treated with alpha-pinene co-treated with Ozone] results in decreased expression of U2AF1 mRNA (PMID 32699268)
- [Air Pollutants results in increased abundance of [Acrolein co-treated with methacrylaldehyde co-treated with alpha-pinene co-treated with Ozone]] which results in decreased expression of U2AF1 mRNA (PMID 32699268)
- [Acrolein co-treated with methacrylaldehyde co-treated with alpha-pinene co-treated with Ozone] results in increased oxidation of UACA mRNA (PMID 32699268)
- [Air Pollutants results in increased abundance of [Acrolein co-treated with methacrylaldehyde co-treated with alpha-pinene co-treated with Ozone]] which results in increased oxidation of UACA mRNA (PMID 32699268)
- [Acrolein co-treated with methacrylaldehyde co-treated with alpha-pinene co-treated with Ozone] results in increased oxidation of UAP1 mRNA (PMID 32699268)
- [Air Pollutants results in increased abundance of [Acrolein co-treated with methacrylaldehyde co-treated with alpha-pinene co-treated with Ozone]] which results in increased oxidation of UAP1 mRNA (PMID 32699268)
- [Acrolein co-treated with methacrylaldehyde co-treated with alpha-pinene co-treated with Ozone] results in increased oxidation of UBAC1 mRNA (PMID 32699268)
- [Air Pollutants results in increased abundance of [Acrolein co-treated with methacrylaldehyde co-treated with alpha-pinene co-treated with Ozone]] which results in increased oxidation of UBAC1 mRNA (PMID 32699268)
- [Acrolein co-treated with methacrylaldehyde co-treated with alpha-pinene co-treated with Ozone] results in decreased expression of UBALD1 mRNA (PMID 32699268)
- [Air Pollutants results in increased abundance of [Acrolein co-treated with methacrylaldehyde co-treated with alpha-pinene co-treated with Ozone]] which results in decreased expression of UBALD1 mRNA (PMID 32699268)
- [Acrolein co-treated with methacrylaldehyde co-treated with Ozone] results in increased expression of UBAP2L mRNA (PMID 32845096)
- [Acrolein co-treated with methacrylaldehyde co-treated with alpha-pinene co-treated with Ozone] results in decreased expression of and results in increased oxidation of UBE2D3 mRNA (PMID 32699268)
- [Air Pollutants results in increased abundance of [Acrolein co-treated with methacrylaldehyde co-treated with alpha-pinene co-treated with Ozone]] which results in decreased expression of and results in increased oxidation of UBE2D3 mRNA (PMID 32699268)
- [Acrolein co-treated with methacrylaldehyde co-treated with alpha-pinene co-treated with Ozone] results in decreased expression of UBE2V1 mRNA (PMID 32699268)
- [Acrolein co-treated with methacrylaldehyde co-treated with Ozone] results in decreased expression of UBE2V1 mRNA (PMID 32845096)
- [Air Pollutants results in increased abundance of [Acrolein co-treated with methacrylaldehyde co-treated with alpha-pinene co-treated with Ozone]] which results in decreased expression of UBE2V1 mRNA (PMID 32699268)
- [Acrolein co-treated with methacrylaldehyde co-treated with alpha-pinene co-treated with Ozone] results in decreased expression of UBE3A mRNA (PMID 32699268)
- [Air Pollutants results in increased abundance of [Acrolein co-treated with methacrylaldehyde co-treated with alpha-pinene co-treated with Ozone]] which results in decreased expression of UBE3A mRNA (PMID 32699268)
- [Acrolein co-treated with methacrylaldehyde co-treated with alpha-pinene co-treated with Ozone] results in increased oxidation of UBFD1 mRNA (PMID 32699268)
- [Air Pollutants results in increased abundance of [Acrolein co-treated with methacrylaldehyde co-treated with alpha-pinene co-treated with Ozone]] which results in increased oxidation of UBFD1 mRNA (PMID 32699268)
- [Acrolein co-treated with methacrylaldehyde co-treated with alpha-pinene co-treated with Ozone] results in decreased expression of UBN1 mRNA (PMID 32699268)
- [Air Pollutants results in increased abundance of [Acrolein co-treated with methacrylaldehyde co-treated with alpha-pinene co-treated with Ozone]] which results in decreased expression of UBN1 mRNA (PMID 32699268)
- [Acrolein co-treated with methacrylaldehyde co-treated with alpha-pinene co-treated with Ozone] results in increased oxidation of UBP1 mRNA (PMID 32699268)
- [Air Pollutants results in increased abundance of [Acrolein co-treated with methacrylaldehyde co-treated with alpha-pinene co-treated with Ozone]] which results in increased oxidation of UBP1 mRNA (PMID 32699268)
- [Acrolein co-treated with methacrylaldehyde co-treated with alpha-pinene co-treated with Ozone] results in increased expression of UGP2 mRNA (PMID 32699268)
- [Air Pollutants results in increased abundance of [Acrolein co-treated with methacrylaldehyde co-treated with alpha-pinene co-treated with Ozone]] which results in increased expression of UGP2 mRNA (PMID 32699268)
- [Acrolein co-treated with methacrylaldehyde co-treated with alpha-pinene co-treated with Ozone] results in decreased expression of and results in increased oxidation of UHMK1 mRNA (PMID 32699268)
- [Air Pollutants results in increased abundance of [Acrolein co-treated with methacrylaldehyde co-treated with alpha-pinene co-treated with Ozone]] which results in decreased expression of and results in increased oxidation of UHMK1 mRNA (PMID 32699268)
- [Acrolein co-treated with methacrylaldehyde co-treated with alpha-pinene co-treated with Ozone] results in increased oxidation of UHRF1 mRNA (PMID 32699268)
- [Air Pollutants results in increased abundance of [Acrolein co-treated with methacrylaldehyde co-treated with alpha-pinene co-treated with Ozone]] which results in increased oxidation of UHRF1 mRNA (PMID 32699268)
- [Acrolein co-treated with methacrylaldehyde co-treated with alpha-pinene co-treated with Ozone] results in increased expression of UIMC1 mRNA (PMID 32699268)
- [Air Pollutants results in increased abundance of [Acrolein co-treated with methacrylaldehyde co-treated with alpha-pinene co-treated with Ozone]] which results in increased expression of UIMC1 mRNA (PMID 32699268)
- [Acrolein co-treated with methacrylaldehyde co-treated with alpha-pinene co-treated with Ozone] results in increased oxidation of UNC13D mRNA (PMID 32699268)
- [Air Pollutants results in increased abundance of [Acrolein co-treated with methacrylaldehyde co-treated with alpha-pinene co-treated with Ozone]] which results in increased oxidation of UNC13D mRNA (PMID 32699268)
- [Acrolein co-treated with methacrylaldehyde co-treated with alpha-pinene co-treated with Ozone] results in increased oxidation of UNC5D mRNA (PMID 32699268)
- [Air Pollutants results in increased abundance of [Acrolein co-treated with methacrylaldehyde co-treated with alpha-pinene co-treated with Ozone]] which results in increased oxidation of UNC5D mRNA (PMID 32699268)
- [Acrolein co-treated with methacrylaldehyde co-treated with alpha-pinene co-treated with Ozone] results in increased oxidation of UPRT mRNA (PMID 32699268)
- [Air Pollutants results in increased abundance of [Acrolein co-treated with methacrylaldehyde co-treated with alpha-pinene co-treated with Ozone]] which results in increased oxidation of UPRT mRNA (PMID 32699268)
- [Acrolein co-treated with methacrylaldehyde co-treated with Ozone] results in increased oxidation of UQCC1 mRNA (PMID 32845096)
- [Acrolein co-treated with methacrylaldehyde co-treated with alpha-pinene co-treated with Ozone] results in increased oxidation of UQCRC1 mRNA (PMID 32699268)
- [Air Pollutants results in increased abundance of [Acrolein co-treated with methacrylaldehyde co-treated with alpha-pinene co-treated with Ozone]] which results in increased oxidation of UQCRC1 mRNA (PMID 32699268)
- [Acrolein co-treated with methacrylaldehyde co-treated with alpha-pinene co-treated with Ozone] results in increased oxidation of UQCRC2 mRNA (PMID 32699268)
- [Air Pollutants results in increased abundance of [Acrolein co-treated with methacrylaldehyde co-treated with alpha-pinene co-treated with Ozone]] which results in increased oxidation of UQCRC2 mRNA (PMID 32699268)
- [Acrolein co-treated with methacrylaldehyde co-treated with alpha-pinene co-treated with Ozone] results in increased oxidation of USP11 mRNA (PMID 32699268)
- [Air Pollutants results in increased abundance of [Acrolein co-treated with methacrylaldehyde co-treated with alpha-pinene co-treated with Ozone]] which results in increased oxidation of USP11 mRNA (PMID 32699268)
- [Acrolein co-treated with methacrylaldehyde co-treated with alpha-pinene co-treated with Ozone] results in decreased expression of and results in increased oxidation of USP19 mRNA (PMID 32699268)
- [Acrolein co-treated with methacrylaldehyde co-treated with Ozone] results in increased expression of USP19 mRNA (PMID 32845096)
- [Air Pollutants results in increased abundance of [Acrolein co-treated with methacrylaldehyde co-treated with alpha-pinene co-treated with Ozone]] which results in decreased expression of and results in increased oxidation of USP19 mRNA (PMID 32699268)
- [Acrolein co-treated with methacrylaldehyde co-treated with alpha-pinene co-treated with Ozone] results in increased oxidation of USP21 mRNA (PMID 32699268)
- [Air Pollutants results in increased abundance of [Acrolein co-treated with methacrylaldehyde co-treated with alpha-pinene co-treated with Ozone]] which results in increased oxidation of USP21 mRNA (PMID 32699268)
- [Acrolein co-treated with methacrylaldehyde co-treated with alpha-pinene co-treated with Ozone] results in decreased expression of and results in increased oxidation of USP22 mRNA (PMID 32699268)
- [Acrolein co-treated with methacrylaldehyde co-treated with Ozone] results in increased oxidation of USP22 mRNA (PMID 32845096)
- [Air Pollutants results in increased abundance of [Acrolein co-treated with methacrylaldehyde co-treated with alpha-pinene co-treated with Ozone]] which results in decreased expression of and results in increased oxidation of USP22 mRNA (PMID 32699268)
- [Acrolein co-treated with methacrylaldehyde co-treated with alpha-pinene co-treated with Ozone] results in increased oxidation of USP25 mRNA (PMID 32699268)
- [Air Pollutants results in increased abundance of [Acrolein co-treated with methacrylaldehyde co-treated with alpha-pinene co-treated with Ozone]] which results in increased oxidation of USP25 mRNA (PMID 32699268)
- [Acrolein co-treated with methacrylaldehyde co-treated with alpha-pinene co-treated with Ozone] results in increased oxidation of USP39 mRNA (PMID 32699268)
- [Air Pollutants results in increased abundance of [Acrolein co-treated with methacrylaldehyde co-treated with alpha-pinene co-treated with Ozone]] which results in increased oxidation of USP39 mRNA (PMID 32699268)
- [Acrolein co-treated with methacrylaldehyde co-treated with alpha-pinene co-treated with Ozone] results in increased oxidation of USP40 mRNA (PMID 32699268)
- [Acrolein co-treated with methacrylaldehyde co-treated with Ozone] results in decreased expression of and results in increased oxidation of USP40 mRNA (PMID 32845096)
- [Air Pollutants results in increased abundance of [Acrolein co-treated with methacrylaldehyde co-treated with alpha-pinene co-treated with Ozone]] which results in increased oxidation of USP40 mRNA (PMID 32699268)
- [Acrolein co-treated with methacrylaldehyde co-treated with alpha-pinene co-treated with Ozone] results in increased oxidation of USP45 mRNA (PMID 32699268)
- [Air Pollutants results in increased abundance of [Acrolein co-treated with methacrylaldehyde co-treated with alpha-pinene co-treated with Ozone]] which results in increased oxidation of USP45 mRNA (PMID 32699268)
- [Acrolein co-treated with methacrylaldehyde co-treated with alpha-pinene co-treated with Ozone] results in increased oxidation of UTP14C mRNA (PMID 32699268)
- [Air Pollutants results in increased abundance of [Acrolein co-treated with methacrylaldehyde co-treated with alpha-pinene co-treated with Ozone]] which results in increased oxidation of UTP14C mRNA (PMID 32699268)
- [Acrolein co-treated with methacrylaldehyde co-treated with alpha-pinene co-treated with Ozone] results in decreased expression of VANGL1 mRNA (PMID 32699268)
- [Air Pollutants results in increased abundance of [Acrolein co-treated with methacrylaldehyde co-treated with alpha-pinene co-treated with Ozone]] which results in decreased expression of VANGL1 mRNA (PMID 32699268)
- [Acrolein co-treated with methacrylaldehyde co-treated with alpha-pinene co-treated with Ozone] results in decreased expression of VAPA mRNA (PMID 32699268)
- [Air Pollutants results in increased abundance of [Acrolein co-treated with methacrylaldehyde co-treated with alpha-pinene co-treated with Ozone]] which results in decreased expression of VAPA mRNA (PMID 32699268)
- [Acrolein co-treated with methacrylaldehyde co-treated with Ozone] results in increased expression of VARS mRNA (PMID 32845096)
- [Acrolein co-treated with methacrylaldehyde co-treated with alpha-pinene co-treated with Ozone] results in increased oxidation of VAT1 mRNA (PMID 32699268)
- [Air Pollutants results in increased abundance of [Acrolein co-treated with methacrylaldehyde co-treated with alpha-pinene co-treated with Ozone]] which results in increased oxidation of VAT1 mRNA (PMID 32699268)
- [Acrolein co-treated with methacrylaldehyde co-treated with alpha-pinene co-treated with Ozone] results in increased expression of VCF1 mRNA (PMID 32699268)
- [Air Pollutants results in increased abundance of [Acrolein co-treated with methacrylaldehyde co-treated with alpha-pinene co-treated with Ozone]] which results in increased expression of VCF1 mRNA (PMID 32699268)
- [Acrolein co-treated with methacrylaldehyde co-treated with alpha-pinene co-treated with Ozone] results in increased expression of VCL mRNA (PMID 32699268)
- [Air Pollutants results in increased abundance of [Acrolein co-treated with methacrylaldehyde co-treated with alpha-pinene co-treated with Ozone]] which results in increased expression of VCL mRNA (PMID 32699268)
- [Acrolein co-treated with methacrylaldehyde co-treated with alpha-pinene co-treated with Ozone] results in decreased expression of VEGFA mRNA (PMID 32699268)
- [Air Pollutants results in increased abundance of [Acrolein co-treated with methacrylaldehyde co-treated with alpha-pinene co-treated with Ozone]] which results in decreased expression of VEGFA mRNA (PMID 32699268)
- [Acrolein co-treated with methacrylaldehyde co-treated with Ozone] results in increased oxidation of VIM mRNA (PMID 32845096)
- [Acrolein co-treated with methacrylaldehyde co-treated with alpha-pinene co-treated with Ozone] results in increased expression of VMA21 mRNA (PMID 32699268)
- [Air Pollutants results in increased abundance of [Acrolein co-treated with methacrylaldehyde co-treated with alpha-pinene co-treated with Ozone]] which results in increased expression of VMA21 mRNA (PMID 32699268)
- [Acrolein co-treated with methacrylaldehyde co-treated with alpha-pinene co-treated with Ozone] results in increased oxidation of VOPP1 mRNA (PMID 32699268)
- [Acrolein co-treated with methacrylaldehyde co-treated with Ozone] results in increased oxidation of VOPP1 mRNA (PMID 32845096)
- [Air Pollutants results in increased abundance of [Acrolein co-treated with methacrylaldehyde co-treated with alpha-pinene co-treated with Ozone]] which results in increased oxidation of VOPP1 mRNA (PMID 32699268)
- [Acrolein co-treated with methacrylaldehyde co-treated with Ozone] results in increased expression of VPS13D mRNA (PMID 32845096)
- [Acrolein co-treated with methacrylaldehyde co-treated with alpha-pinene co-treated with Ozone] results in increased expression of and results in increased oxidation of VPS28 mRNA (PMID 32699268)
- [Air Pollutants results in increased abundance of [Acrolein co-treated with methacrylaldehyde co-treated with alpha-pinene co-treated with Ozone]] which results in increased expression of and results in increased oxidation of VPS28 mRNA (PMID 32699268)
- [Acrolein co-treated with methacrylaldehyde co-treated with alpha-pinene co-treated with Ozone] results in increased oxidation of VPS33A mRNA (PMID 32699268)
- [Air Pollutants results in increased abundance of [Acrolein co-treated with methacrylaldehyde co-treated with alpha-pinene co-treated with Ozone]] which results in increased oxidation of VPS33A mRNA (PMID 32699268)
- [Acrolein co-treated with methacrylaldehyde co-treated with alpha-pinene co-treated with Ozone] results in increased oxidation of VPS33B mRNA (PMID 32699268)
- [Air Pollutants results in increased abundance of [Acrolein co-treated with methacrylaldehyde co-treated with alpha-pinene co-treated with Ozone]] which results in increased oxidation of VPS33B mRNA (PMID 32699268)
- [Acrolein co-treated with methacrylaldehyde co-treated with alpha-pinene co-treated with Ozone] results in increased oxidation of VPS41 mRNA (PMID 32699268)
- [Air Pollutants results in increased abundance of [Acrolein co-treated with methacrylaldehyde co-treated with alpha-pinene co-treated with Ozone]] which results in increased oxidation of VPS41 mRNA (PMID 32699268)
- [Acrolein co-treated with methacrylaldehyde co-treated with alpha-pinene co-treated with Ozone] results in decreased expression of and results in increased oxidation of VPS8 mRNA (PMID 32699268)
- [Air Pollutants results in increased abundance of [Acrolein co-treated with methacrylaldehyde co-treated with alpha-pinene co-treated with Ozone]] which results in decreased expression of and results in increased oxidation of VPS8 mRNA (PMID 32699268)
- [Acrolein co-treated with methacrylaldehyde co-treated with alpha-pinene co-treated with Ozone] results in decreased expression of WASF1 mRNA (PMID 32699268)
- [Air Pollutants results in increased abundance of [Acrolein co-treated with methacrylaldehyde co-treated with alpha-pinene co-treated with Ozone]] which results in decreased expression of WASF1 mRNA (PMID 32699268)
- [Acrolein co-treated with methacrylaldehyde co-treated with alpha-pinene co-treated with Ozone] results in decreased expression of WASH5P mRNA (PMID 32699268)
- [Air Pollutants results in increased abundance of [Acrolein co-treated with methacrylaldehyde co-treated with alpha-pinene co-treated with Ozone]] which results in decreased expression of WASH5P mRNA (PMID 32699268)
- [Acrolein co-treated with methacrylaldehyde co-treated with alpha-pinene co-treated with Ozone] results in increased oxidation of WASHC2A mRNA (PMID 32699268)
- [Air Pollutants results in increased abundance of [Acrolein co-treated with methacrylaldehyde co-treated with alpha-pinene co-treated with Ozone]] which results in increased oxidation of WASHC2A mRNA (PMID 32699268)
- [Acrolein co-treated with methacrylaldehyde co-treated with alpha-pinene co-treated with Ozone] results in increased oxidation of WASHC2C mRNA (PMID 32699268)
- [Air Pollutants results in increased abundance of [Acrolein co-treated with methacrylaldehyde co-treated with alpha-pinene co-treated with Ozone]] which results in increased oxidation of WASHC2C mRNA (PMID 32699268)
- [Acrolein co-treated with methacrylaldehyde co-treated with alpha-pinene co-treated with Ozone] results in increased oxidation of WASHC3 mRNA (PMID 32699268)
- [Air Pollutants results in increased abundance of [Acrolein co-treated with methacrylaldehyde co-treated with alpha-pinene co-treated with Ozone]] which results in increased oxidation of WASHC3 mRNA (PMID 32699268)
- [Acrolein co-treated with methacrylaldehyde co-treated with alpha-pinene co-treated with Ozone] results in decreased expression of WDCP mRNA (PMID 32699268)
- [Air Pollutants results in increased abundance of [Acrolein co-treated with methacrylaldehyde co-treated with alpha-pinene co-treated with Ozone]] which results in decreased expression of WDCP mRNA (PMID 32699268)
- [Acrolein co-treated with methacrylaldehyde co-treated with Ozone] results in increased oxidation of WDFY1 mRNA (PMID 32845096)
- [Acrolein co-treated with methacrylaldehyde co-treated with alpha-pinene co-treated with Ozone] results in decreased expression of WDFY2 mRNA (PMID 32699268)
- [Air Pollutants results in increased abundance of [Acrolein co-treated with methacrylaldehyde co-treated with alpha-pinene co-treated with Ozone]] which results in decreased expression of WDFY2 mRNA (PMID 32699268)
